a trans-delta18-37-hydroxy-38-methyl-C58:1-[acp] (cpd28607) in ModelSEED biochemistry

formula C72H138N3O10PR2S, charge 0; SMILES *[NH2+][C@@H](COP(=O)([O-])OCC(C)(C)[C@@H](O)C(=O)NCCC(=O)NCCSC(=O)CCCCCCCCCCCCCCCCC/C=C/C(C)CCCCCCCCCCCCCCCC(O)C(C)CCCCCCCCCCCCCCCCCC)C(*)=O

Synonyms: a trans-delta18-37-hydroxy-20,38-dimethyl-C58:1-[acp]; trans-D18-37-OH-38-Me-C58-1-ACPs

MetaCyc trans-D18-37-OH-38-Me-C58-1-ACPs

Formed in:
- a cis-delta19-37-hydroxy-38-methyl-C57:1-[acp] <=> a trans-delta18-37-hydroxy-38-methyl-C58:1-[acp] (rxn26624, EC 2.1.1.-)
- S-Adenosyl-L-methionine + a cis-delta19-37-hydroxy-38-methyl-C57:1-[acp] <=> S-Adenosyl-homocysteine + H+ + a trans-delta18-37-hydroxy-38-methyl-C58:1-[acp] (rxn43973)
Consumed in:
- a trans-delta18-37-hydroxy-38-methyl-C58:1-[acp] <=> a trans-methoxy-C60-meroacyl-[acp] (rxn26626, EC 2.1.1.79)
- S-Adenosyl-L-methionine + a trans-delta18-37-hydroxy-38-methyl-C58:1-[acp] <=> S-Adenosyl-homocysteine + H+ + a trans-delta18-37-methoxy-20,38-dimethyl-C58:1-[acp] (rxn44389)